Pathway figure: IRE1A structure and its downstream mechanisms in mild and severe stress
Paper: IRE1α Implications in Endoplasmic Reticulum Stress-Mediated Development and Pathogenesis of Autoimmune Diseases. Raghu Patil Junjappa, et al. Front Immunol. 2018;9:1289. PMC5997832, F1
Possible Homo sapiens genes, matched automatically to the figure's text: XBP1, BCL2, BAX, BID, TXNIP, RTCB

Caption: IRE1α structure and its downstream mechanisms in mild and severe stress. (A) A model depicting the IRE1α structure and its functional domains: luminal domain (LD), transmembrane domain (TD), linker region (LR), kinase domain (KD), RNase domain (RD), and an activation loop at the KD. (B) Stress factors, such as mutations, high demand for secretory proteins, ionic imbalance, and disease cause an accumulation of misfolded proteins, leading to activation of the unfolded protein response. Immunoglobulin binding protein regulates IRE1α through dimerization, autophosphorylation, and further oligomerization. During mild endoplasmic reticulum (ER) stress, activated IRE1α helps the cells to recover from stress through increasing the ER folding chaperones and ER-associated degradation (ERAD) components by generating stable transcription factor XBP1s, as follows: active IRE1α cleaves XBP1 mRNA, and the cleaved fragments are ligated by RtcB. Stable XBP1 mRNA is generated and translated to form the transcription factor XBP1s, which moves to the nucleus and induces the expression of chaperone proteins and ERAD process-associated genes. Another process, regulated IRE1α-dependent decay (RIDD), degrades mRNAs and reduces the load of new proteins entering ER, which helps in cell survival; in addition, the generation of small RNA fragments triggers the inflammatory response. (C) With severe stress, IRE1α induces the alternative pathway: apoptotic signaling by recruiting TNF receptor-associated factor 2 (TRAF2) and apoptosis signaling kinase1, leading to c-Jun N-terminal kinase (JNK) phosphorylation. Phosphorylated JNK induces apoptosis through many signaling pathways. It causes the proapoptotic proteins Bcl-2-associated X protein (BaX), and Bim to translocate to the mitochondrial membrane by inhibiting antiapoptotic B-cell lymphoma family 2 (Bcl-2). The mitochondrial membrane is ruptured, and cytochrome C is released, which activates caspase-9 and -3, which in turn cleave many proteins and cause cell death. Phosphorylated JNK also translocates Sab protein, which increases the mitochondrial reactive oxygen species (ROS) and leads to cell death directly, as well as ROS inducing inflammation-mediated cell death. In addition, JNK-mediated transcription factor AP-1 induces pro-inflammatory cytokine-mediated cell death. IRE1α also can induce inflammation-mediated cell death by activating NFκB. Furthermore, RIDD activity, which degrades prosurvival mRNAs, which increases caspase-2 expression, causes translocation of BH3-interacting domain to the mitochondria, and also degrades miRNA17, which stabilizes the thioredoxin-interacting protein thioredoxin-interacting protein, leading to inflammation and ROS-mediated cell death. In addition, spliced XBP1s stimulates the expression of the proapoptotic protein CCAAT-enhancer-binding protein homologous protein (CHOP), which induces cell death. Finally, IRE1α/TRAF2 association can activate caspase-12-mediated cell apoptosis.
